MNXR149223: reaction in the MetaNetX namespace

Reaction: NADH + H(+) + 1,1-dichloro-2,2-bis(4-chlorophenyl)ethylene + O2 = cis-3-[2,2-Dichloro-1-(4-chlorophenyl)vinyl]-6-chlorocyclohexa-3,5-diene-1,2-diol + NAD(+)
Mass and charge balanced.
EC numbers: 1.14.12.-

The same reaction in each source database:
- KEGG R05475: 1,1-Dichloro-2,2-bis(4-chlorophenyl)ethylene + NADH + H+ + Oxygen <=> cis-3-[2,2-Dichloro-1-(4-chlorophenyl)vinyl]-6-chlorocyclohexa-3,5-diene-1,2-diol + NAD+
